Bordbar2010_Macrophage_Metabolism (BioModels MODEL1011090001): Reactions with no subsystem (part 10 of 12)
Organism: Homo sapiens
1826 reactions.

- GTP C10H12N5O14P3 + H2O -> 2-Amino-4-hydroxy-6-(erythro-1,2,3-trihydroxypropyl)dihydropteridine triphosphate + Formate + H+ in the nucleus. GTP cyclohydrolase I, nuclear (EC 3.5.4.16), no gene assigned.
- 2-Amino-4-hydroxy-6-(erythro-1,2,3-trihydroxypropyl)dihydropteridine triphosphate -> 6-Pyruvoyl-5,6,7,8-tetrahydropterin + Inorganic triphosphate in the nucleus. 6-pyruvoyltetrahydropterin synthase, nuclear (EC 4.2.3.12), no gene assigned.
- 6-Pyruvoyl-5,6,7,8-tetrahydropterin + 2 H+ + 2 NADPH -> 2 NADP+ + Tetrahydrobiopterin in the nucleus. Sepiapterin reductase, nuclear (EC 1.1.1.153), no gene assigned.
- GTP C10H12N5O14P3 -> 3',5'-Cyclic GMP + Diphosphate in the cytoplasm. Guanylate cyclase (EC 4.6.1.1, 4.6.1.2), no gene assigned.
- 3',5'-Cyclic GMP + H2O -> GMP C10H12N5O8P + H+ in the cytoplasm. 3',5'-cyclic-nucleotide phosphodiesterase (EC 3.1.4.17, 3.1.4.35), no gene assigned.
- guln + NAD+ <-> 3-Dehydro-L-gulonate + H+ + NADH in the cytoplasm. L-gulonate 3-dehydrogenase (EC 1.1.1.45), no gene assigned.
- D-Glucuronate + H+ + NADPH <-> guln + NADP+ in the endoplasmic_reticulum. Gulonate dehydrogenase, endoplasmic reticulum (EC 1.1.1.19, 1.1.1.2), no gene assigned.
- guln + H+ <-> L-Gulono-1,4-lactone + H2O in the endoplasmic_reticulum. Gluconolactonase, endoplasmic reticulum (EC 3.1.1.17, 3.1.1.25), no gene assigned.
- CO2 + H2O <-> Carbonic acid in the cytoplasm. Carboxylic acid dissociation, no gene assigned.
- H+ + Bicarbonate <-> Carbonic acid in the cytoplasm. Carboxylic acid dissociation, no gene assigned.
- Phosphoethanolaminyl-trimannosyl-glucosaminyl-acylphosphatidylinositol (H6') + Phosphatidylethanolamine (homo sapiens) -> Diacylglycerol (homo sapiens) + (phosphoethanolaminyl-mannosyl),(phosphoethanolaminyl)-dimannosyl-glucosaminyl-acylphosphatidylinositol (H7') in the endoplasmic_reticulum. H6'ET2er, no gene assigned.
- (phosphoethanolaminyl-mannosyl),(phosphoethanolaminyl)-dimannosyl-glucosaminyl-acylphosphatidylinositol (H7') + Phosphatidylethanolamine (homo sapiens) -> Diacylglycerol (homo sapiens) + Glycophosphatidylinositol (GPI) anchor precursor (3-(phosphoethanolaminyl-mannosyl)-glucosaminyl-acylphosphatidylinositol) (H8) in the endoplasmic_reticulum. H7'ETer, no gene assigned.
- 0.1 Dolichyl phosphate D-mannose, human liver homolog + Glycophosphatidylinositol (GPI) anchor precursor (3-(phosphoethanolaminyl-mannosyl)-glucosaminyl-acylphosphatidylinositol) (H8) -> 0.1 Dolichol phosphate, human liver homolog + H+ + m[em]3gacpail_hs in the endoplasmic_reticulum. H8 mannosyltransferase, endoplasmic reticulum, no gene assigned.
- m[em]3gacpail_hs + Glycophosphatidylinositol (GPI)-anchored protein precursor -> Glycophosphatidylinositol (GPI) signal sequence (C-terminal peptide) + m[em]3gacpail_prot_hs in the endoplasmic_reticulum. M4A transamidase, endoplasmic reticulum, no gene assigned.
- 0.1 Dolichyl phosphate D-mannose, human uterine homolog + Glycophosphatidylinositol (GPI) anchor precursor (3-(phosphoethanolaminyl-mannosyl)-glucosaminyl-acylphosphatidylinositol) (H8) -> 0.1 Dolichol phosphate, human uterine homolog + H+ + m[em]3gacpail_hs in the endoplasmic_reticulum. H8 mannosyltransferase, endoplasmic reticulum, no gene assigned.
- Glycophosphatidylinositol (GPI) anchor precursor (3-(phosphoethanolaminyl-mannosyl)-glucosaminyl-acylphosphatidylinositol) (H8) + Glycophosphatidylinositol (GPI)-anchored protein precursor -> Glycophosphatidylinositol (GPI)-anchored protein + Glycophosphatidylinositol (GPI) signal sequence (C-terminal peptide) in the endoplasmic_reticulum. H8 transamidase, endoplasmic reticulum, no gene assigned.
- Phosphoethanolaminyl-trimannosyl-glucosaminyl-acylphosphatidylinositol (H6') + Phosphatidylethanolamine (homo sapiens) -> Diacylglycerol (homo sapiens) + (phosphoethanolaminyl-dimannosyl),(phosphoethanolaminyl)-mannosyl-glucosaminyl-acylphosphatidylinositol (H7) in the endoplasmic_reticulum. H6'ETer, no gene assigned.
- (phosphoethanolaminyl-dimannosyl),(phosphoethanolaminyl)-mannosyl-glucosaminyl-acylphosphatidylinositol (H7) + Glycophosphatidylinositol (GPI)-anchored protein precursor -> (phosphoethanolaminyl-dimannosyl),(phosphoethanolaminyl)-mannosyl-glucosaminyl-acylphosphatidylinositol + Glycophosphatidylinositol (GPI) signal sequence (C-terminal peptide) in the endoplasmic_reticulum. H7'TAer, no gene assigned.
- (phosphoethanolaminyl-dimannosyl),(phosphoethanolaminyl)-mannosyl-glucosaminyl-acylphosphatidylinositol (H7) + Phosphatidylethanolamine (homo sapiens) -> Diacylglycerol (homo sapiens) + Glycophosphatidylinositol (GPI) anchor precursor (3-(phosphoethanolaminyl-mannosyl)-glucosaminyl-acylphosphatidylinositol) (H8) in the endoplasmic_reticulum. H7 phosphoethanolaminyl transferase, endoplasmic reticulum, no gene assigned.
- 0.1 Dolichyl phosphate D-mannose, human liver homolog + (phosphoethanolaminyl-dimannosyl),(phosphoethanolaminyl)-mannosyl-glucosaminyl-acylphosphatidylinositol (H7) -> 0.1 Dolichol phosphate, human liver homolog + H+ + ({[(mannosyl),(phosphoethanolaminyl)]-dimannosyl},{phosphoethanolaminyl})-mannosyl-glucosaminyl-acylphosphatidylinositol (M4B) in the endoplasmic_reticulum. H7 mannosyltransferase, endoplasmic reticulum, no gene assigned.
- ({[(mannosyl),(phosphoethanolaminyl)]-dimannosyl},{phosphoethanolaminyl})-mannosyl-glucosaminyl-acylphosphatidylinositol (M4B) + Phosphatidylethanolamine (homo sapiens) -> Diacylglycerol (homo sapiens) + m[em]3gacpail_hs in the endoplasmic_reticulum. M4B phosphoethanolaminyl transferase, endoplasmic reticulum, no gene assigned.
- ({[(mannosyl),(phosphoethanolaminyl)]-dimannosyl},{phosphoethanolaminyl})-mannosyl-glucosaminyl-acylphosphatidylinositol (M4B) + Glycophosphatidylinositol (GPI)-anchored protein precursor -> Glycophosphatidylinositol (GPI) signal sequence (C-terminal peptide) + ({[(mannosyl),(phosphoethanolaminyl)]-dimannosyl},{phosphoethanolaminyl})-mannosyl-glucosaminyl-acylphosphatidylinositol-Protein (M4B) in the endoplasmic_reticulum. M4B transamidase, endoplasmic reticulum, no gene assigned.
- 0.1 Dolichyl phosphate D-mannose, human uterine homolog + (phosphoethanolaminyl-dimannosyl),(phosphoethanolaminyl)-mannosyl-glucosaminyl-acylphosphatidylinositol (H7) -> 0.1 Dolichol phosphate, human uterine homolog + H+ + ({[(mannosyl),(phosphoethanolaminyl)]-dimannosyl},{phosphoethanolaminyl})-mannosyl-glucosaminyl-acylphosphatidylinositol (M4B) in the endoplasmic_reticulum. H7 mannosyltransferase, endoplasmic reticulum, no gene assigned.
- CO2 + H2O <-> H+ + Bicarbonate in the mitochondrion. HCO3 equilibration reaction (EC 4.2.1.1), no gene assigned.
- 2 ATP C10H12N5O13P3 + Bicarbonate + Ammonium -> 2 ADP C10H12N5O10P2 + Carbamoyl phosphate + 2 H+ + Phosphate in the mitochondrion. Carbamoyl-phosphate synthase (ammonia) (mitochondria (EC 6.3.4.16, 6.3.5.5), no gene assigned.
- H+ + Bicarbonate <-> Carbonic acid in the mitochondrion. Carboxylic acid dissociation, mitochondrial, no gene assigned.
- ATP C10H12N5O13P3 + D-Glucosamine -> ADP C10H12N5O10P2 + D-Glucosamine 6-phosphate + H+ in the cytoplasm. Hexokinase (D-glucosamine:ATP) (EC 2.7.1.1, 2.7.1.8), no gene assigned.
- CoA + Hexacosanoyl carnitine -> L-Carnitine + Hexacosanoyl CoA n C260CoA C47H82N7O17P3S in the mitochondrion. Carnitine transferase, no gene assigned.
- his-L -> Ammonium + Urocanate C6H5N2O2 in the cytoplasm. HISD, no gene assigned.
- H2O + Urocanate C6H5N2O2 -> 4-Imidazolone-5-propanoate in the cytoplasm. Urocanase (EC 4.2.1.49), no gene assigned.
- 4-Imidazolone-5-propanoate + H2O -> N-Formimidoyl-L-glutamate + H+ in the cytoplasm. Imidazolonepropionase (EC 3.5.2, 3.5.2.7), no gene assigned.
- H+ + his-L -> CO2 + Histamine extracellular in the cytoplasm. Histidine decarboxylase (EC 4.1.1.22, 4.1.1.28), no gene assigned.
- H2O + Histamine extracellular + O2 -> Hydrogen peroxide + Imidazole-4-acetaldehyde + Ammonium in the cytoplasm. HISTASE (EC 1.4.3.22, 1.4.3.6), no gene assigned.
- H2O + Imidazole-4-acetaldehyde + NAD+ -> 2 H+ + Imidazole-4-acetate + NADH in the cytoplasm. Imidazole acetaldeyde dehydrogenase (EC 1.2.1.3), no gene assigned.
- H2O + 4 Porphobilinogen -> Hydroxymethylbilane + 4 Ammonium in the cytoplasm. Hydroxymethylbilane synthase (EC 2.5.1.61, 4.3.1.8), no gene assigned.
- Hydroxymethylbilane -> H2O + Uroporphyrinogen III in the cytoplasm. Uroporphyrinogen-III synthase (EC 4.2.1.75), no gene assigned.
- 4 H+ + Uroporphyrinogen III -> 4 CO2 + Coproporphyrinogen III in the cytoplasm. Uroporphyrinogen decarboxylase (uroporphyrinogen III) (EC 4.1.1.37), no gene assigned.
- Coproporphyrinogen III + 2 H+ + O2 -> 2 CO2 + 2 H2O + Protoporphyrinogen IX in the cytoplasm. Coproporphyrinogen oxidase (O2 required) (EC 1.3.3.3), no gene assigned.
- 2 H+ + Hydroxymethylglutaryl CoA C27H39N7O20P3S + 2 NADPH -> CoA + R Mevalonate C6H11O4 + 2 NADP+ in the endoplasmic_reticulum. Hydroxymethylglutaryl CoA reductase (ir) (EC 1.1.1.34), no gene assigned.
- 2 H+ + Hydroxymethylglutaryl CoA C27H39N7O20P3S + 2 NADPH -> CoA + R Mevalonate C6H11O4 + 2 NADP+ in the peroxisome. Hydroxymethylglutaryl CoA reductase (ir) (EC 1.1.1.34), no gene assigned.
- ATP C10H12N5O13P3 + R Mevalonate C6H11O4 -> R 5 Phosphomevalonate C6H10O7P + ADP C10H12N5O10P2 + H+ in the peroxisome. Mevalonate kinase (atp) (EC 2.7.1.36), no gene assigned.
- R 5 Phosphomevalonate C6H10O7P + ATP C10H12N5O13P3 -> R 5 Diphosphomevalonate C6H10O10P2 + ADP C10H12N5O10P2 in the peroxisome. Phosphomevalonate kinase (EC 2.7.4.2), no gene assigned.
- R 5 Diphosphomevalonate C6H10O10P2 + ATP C10H12N5O13P3 -> ADP C10H12N5O10P2 + CO2 + Isopentenyl diphosphate + Phosphate in the peroxisome. Diphosphomevalonate decarboxylase (EC 4.1.1.33), no gene assigned.
- Dimethylallyl diphosphate + Isopentenyl diphosphate -> Geranyl diphosphate + Diphosphate in the peroxisome. Dimethylallyltranstransferase (EC 2.5.1.1), no gene assigned.
- Geranyl diphosphate + Isopentenyl diphosphate -> Farnesyl diphosphate + Diphosphate in the peroxisome. Geranyltranstransferase (EC 2.5.1.10), no gene assigned.
- Isopentenyl diphosphate <-> Dimethylallyl diphosphate in the peroxisome. Isopentenyl-diphosphate D-isomerase (EC 5.3.3.2), no gene assigned.
- Hydroxymethylglutaryl CoA C27H39N7O20P3S -> Acetoacetate + Acetyl-CoA in the peroxisome. Hydroxymethylglutaryl-CoA lyase (EC 4.1.3.4), no gene assigned.
- 5 H+ + 3 NADPH + 3 O2 + Protoheme C34H30FeN4O4 -> Biliverdin cytosol + Carbon monoxide + Fe2+ + 3 H2O + 3 NADP+ in the cytoplasm. Heme oxygenase 1 (EC 1.14.99.3), no gene assigned.
- Biliverdin cytosol + H+ + NADPH -> Bilirubin cytosol + NADP+ in the cytoplasm. Nad(p)h biliverdin reductase (EC 1.3.1.24), no gene assigned.
- CoA + Heptadecanoyl carnitine -> L-Carnitine + Heptadecanoyl coa in the mitochondrion. Heptadecanoate transport into the mitochondria, no gene assigned.
- 7 CoA + 7 FAD + 7 H2O + Heptadecanoyl coa + 7 NAD+ -> 7 Acetyl-CoA + 7 FADH2 + 7 H+ + 7 NADH + Propanoyl-CoA in the mitochondrion. Beta oxidation of long chain fatty acid (odd chain), no gene assigned.
- 4hpro-LT + NAD+ -> L 1 Pyrroline 3 hydroxy 5 carboxylate C5H6NO3 + 2 H+ + NADH in the mitochondrion. L hydroxyproline dehydrogenase  NAD   mitochondrial (EC 1.5.1.12, 1.5.1.2), no gene assigned.
- L 1 Pyrroline 3 hydroxy 5 carboxylate C5H6NO3 + 2 H2O + NAD+ -> L erythro 4 Hydroxyglutamate C5H8NO5 + H+ + NADH in the mitochondrion. L 1 pyrroline 3 hydroxy 5 carboxylate dehydrogenase (EC 1.2.1.88, 1.5.1, 1.5.1.12), no gene assigned.
- H+ + Hydroxypyruvate + NADH -> (S)-Glycerate + NAD+ in the cytoplasm. Hydroxypyruvate reductase (NADH), no gene assigned.
- H+ + Hydroxypyruvate + NADPH -> (R)-Glycerate + NADP+ in the cytoplasm. Hydroxypyruvate reductase (NADPH) (EC 1.1.1, 1.1.1.79, 1.1.1.81), no gene assigned.
- ATP C10H12N5O13P3 + (R)-Glycerate -> D-Glycerate 2-phosphate + ADP C10H12N5O10P2 + H+ in the cytoplasm. Glycerate kinase (EC 2.7.1.165, 2.7.1.31), no gene assigned.
- Cortsn r + H+ + NADPH <-> Crtsl c + NADP+ in the endoplasmic_reticulum. 11-beta-hydroxysteroid dehydrogenase type 1 (EC 1.1.1.146), no gene assigned.
- Cortsn r + H+ + NADH <-> Crtsl c + NAD+ in the endoplasmic_reticulum. 11-beta-hydroxysteroid dehydrogenase type 2 (EC 1.1.1.146), no gene assigned.
- 17alpha-Hydroxypregnenolone + NAD+ -> 17alpha-Hydroxyprogesterone + H+ + NADH in the cytoplasm. 3 beta-hydroxysteroid dehydrogenase/delta 5-->4-isomerase type I (EC 5.3.3.1), no gene assigned.
- 17alpha-Hydroxypregnenolone + NAD+ -> 17alpha-Hydroxyprogesterone + H+ + NADH in the endoplasmic_reticulum. 3 beta-hydroxysteroid dehydrogenase/delta 5-->4-isomerase type I (EC 5.3.3.1), no gene assigned.
- NAD+ + 7 alpha-Hydroxycholesterol -> H+ + NADH + 7alpha-Hydroxycholest-4-en-3-one in the endoplasmic_reticulum. Hydroxy-delta-5-steroid dehydrogenase, 3 beta- and steroid delta-isomerase 7 (EC 1.1.1.181), no gene assigned.
- NADP+ + 7 alpha-Hydroxycholesterol -> H+ + NADPH + 7alpha-Hydroxycholest-4-en-3-one in the endoplasmic_reticulum. Hydroxy-delta-5-steroid dehydrogenase, 3 beta- and steroid delta-isomerase 7 (EC 1.1.1.181), no gene assigned.
- H2O + Heparan sulfate proteoglycan -> Ser-Gly/Ala-X-Gly + Heparan sulfate, free chain in the lysosome. Heparan sulfate proteoglycan protease, lysosome (endosome), no gene assigned.
- Isocitrate + NADP+ -> 2-Oxoglutarate + CO2 + NADPH in the peroxisome. Isocitrate dehydrogenase  NADP (EC 1.1.1.42), no gene assigned.
- 2-Oxoglutarate + O2 + Phytanoyl-CoA(4-) -> CO2 + 2-Hydroxyphytanoyl-CoA + Succinate in the peroxisome. Phytanoyl-CoA dioxygenase, peroxisomal (EC 1.14.11.18), no gene assigned.
- H2O + Imidazole-4-acetaldehyde + NAD+ -> 2 H+ + Imidazole-4-acetate + NADH in the mitochondrion. Imidazole acetaldeyde dehydrogenase (mito) (EC 1.2.1.3), no gene assigned.
- CoA + GTP C10H12N5O14P3 + Itaconate C5H4O4 <-> GDP C10H12N5O11P2 + Itaconyl CoA C26H35N7O19P3S + Phosphate in the mitochondrion. Itaconate--CoA ligase (GDP-forming), mitochondrial (EC 6.2.1.4), no gene assigned.
- ATP C10H12N5O13P3 + CoA + Itaconate C5H4O4 <-> ADP C10H12N5O10P2 + Itaconyl CoA C26H35N7O19P3S + Phosphate in the mitochondrion. Itaconate  CoA ligase  ADP forming   mitochondrial (EC 6.2.1.5), no gene assigned.
- ATP C10H12N5O13P3 + tagat-D -> ADP C10H12N5O10P2 + H+ + tag1p-D in the cytoplasm. Ketohexokinase (D-tagatose), no gene assigned.
- L Kynurenine C10H12N2O3 + H2O -> ala-L + Anthranilate + H+ in the cytoplasm. Kynureninase (EC 3.7.1.3), no gene assigned.
- ala-L <-> ala-D in the cytoplasm. Alanine racemase (EC 5.1.1.1), no gene assigned.
- L Kynurenine C10H12N2O3 + H+ + NADPH + O2 -> H2O + 3 Hydroxy L kynurenine C10H12N2O4 + NADP+ in the cytoplasm. Kynurenine 3 monooxygenase (EC 1.14.13.9), no gene assigned.
- H+ + 3 Hydroxy L kynurenine C10H12N2O4 -> 3-Hydroxykynurenamine + CO2 in the cytoplasm. 3-Hydroxykynurenamine decarboxy-lyase (EC 4.1.1.-), no gene assigned.
- 3-Hydroxykynurenamine + O2 -> 4,8-Dihydroxyquinoline + Hydrogen peroxide + Ammonium in the cytoplasm. 3-Hydroxykynurenamine:oxygen oxidoreductase(deaminating)(flavin-containing) (EC 1.4.3.4), no gene assigned.
- H2O + 3 Hydroxy L kynurenine C10H12N2O4 -> 3 Hydroxyanthranilate C7H7NO3 + ala-L in the cytoplasm. 3 Hydroxy L kynurenine hydrolase (EC 3.7.1.3), no gene assigned.
- 3 Hydroxyanthranilate C7H7NO3 + O2 -> 2 Amino 3 carboxymuconate semialdehyde C7H6NO5 + H+ in the cytoplasm. 3 hydroxyanthranilate 3 4 dioxygenase (EC 1.13.11.6), no gene assigned.
- 2 Amino 3 carboxymuconate semialdehyde C7H6NO5 -> H+ + H2O + Quinolinate in the cytoplasm. Quinolinate Synthase  Eukaryotic, no gene assigned.
- H2O + Lactose C12H22O11 -> D-Galactose + glc-D in the extracellular. B-galactosidase, extracellular (EC 3.2.1.108, 3.2.1.23), no gene assigned.
- H2O + Lactose C12H22O11 -> D-Galactose + glc-D in the lysosome. B-galactosidase,lysosomal (EC 3.2.1.108, 3.2.1.23), no gene assigned.
- CoA + H2O -> Dephospho-CoA + Phosphate in the lysosome. Lysosomal acid phosphorylase (CoA), no gene assigned.
- H2O + lald-D + NAD+ -> 2 H+ + lac-D + NADH in the mitochondrion. Lactaldehyde dehydrogenase, mitochondrial (EC 1.2.1.23, 1.2.1.3), no gene assigned.
- H2O + lald-L + NAD+ -> 2 H+ + lac-L + NADH in the mitochondrion. LCADim, no gene assigned.
- CoA + Lignoceryl carnitine -> L-Carnitine + Lignocericyl coenzyme A in the mitochondrion. Transport into the mitochondria (carnitine), no gene assigned.
- CoA + Linoelaidyl carnitine -> L-Carnitine + Linoelaidyl coenzyme A in the mitochondrion. Carnitine transferase, no gene assigned.
- 5 CoA + 3 FAD + 5 H2O + Linoelaidyl coenzyme A + 5 NAD+ -> 5 Acetyl-CoA + 3 FADH2 + 5 H+ + 5 NADH + Octanoyl-CoA (n-C8:0CoA) in the mitochondrion. Beta oxidation of fatty acid, no gene assigned.
- CoA + Linoleyl carnitine -> L-Carnitine + Linoleic coenzyme A in the mitochondrion. Carnitine transferase, no gene assigned.
- 5 CoA + 3 FAD + 5 H2O + Linoleic coenzyme A + 5 NAD+ -> 5 Acetyl-CoA + 3 FADH2 + 5 H+ + 5 NADH + Octanoyl-CoA (n-C8:0CoA) in the mitochondrion. Beta oxidation of fatty acid, no gene assigned.
- CoA + Alpha-linolenyl carnitine -> L-Carnitine + Alpha-Linolenoyl-CoA in the mitochondrion. Carnitine transferase, no gene assigned.
- 5 CoA + 2 FAD + 5 H2O + Alpha-Linolenoyl-CoA + 5 NAD+ -> 5 Acetyl-CoA + 2 FADH2 + 5 H+ + 5 NADH + Octanoyl-CoA (n-C8:0CoA) in the mitochondrion. Beta oxidation of fatty acid, no gene assigned.
- CoA + Gamma-linolenyl carnitine -> L-Carnitine + Gamma-linolenoyl-CoA in the mitochondrion. Carnitine transferase, no gene assigned.
- L-pipecolic acid; piperidine-2-carboxylic acid + O2 -> H+ + Hydrogen peroxide + 2,3,4,5-Tetrahydropyridine-2-carboxylate in the peroxisome. L-pipecolate oxidase, peroxisomal (EC 1.5.3.7), no gene assigned.
- H2O + Phosphatidylglycerol (homo sapiens) -> 1 acyl phosphoglycerol + R total 2 position + H+ in the extracellular. Phospholipase, no gene assigned.
- H2O + Triacylglycerol (homo sapiens) -> R total 3 position + Diacylglycerol (homo sapiens) + H+ in the extracellular. LPSe, no gene assigned.
- Diacylglycerol (homo sapiens) + H2O -> Rtotal c + H+ + Monoacylglycerol 2 (homo sapiens) in the extracellular. Lipase, extracellular, no gene assigned.
- H2O + Monoacylglycerol 2 (homo sapiens) -> R total 2 position + Glycerol + H+ in the extracellular. Lipase, extracellular, no gene assigned.
- Reduced glutathione + Leukotriene A4 cytosol -> Leukotriene C4 ER in the endoplasmic_reticulum. Leukotriene C4 synthase (EC 4.4.1.20), no gene assigned.
- H2O + Leukotriene C4 ER <-> glu-L + Leukotriene D4 ER in the endoplasmic_reticulum. Gamma-glutamyltransferase 5 (EC 3.4.19.14), no gene assigned.
- H+ + trp-L -> CO2 + Tryptamine cytosol in the cytoplasm. L-Tryptophan decarboxy-lyase (EC 4.1.1.28), no gene assigned.
- H2O + O2 + Tryptamine cytosol -> Hydrogen peroxide + Indole 3 acetaldehyde C10H9NO + Ammonium in the cytoplasm. Tryptamine:oxygen oxidoreductase(deaminating)(flavin-containing) (EC 1.4.3.21, 1.4.3.22, 1.4.3.4), no gene assigned.
- H2O + Indole 3 acetaldehyde C10H9NO + NAD+ -> 2 H+ + Indole 3 acetate C10H8NO2 + NADH in the cytoplasm. Aldehyde dehydrogenase (indole-3-acetaldehyde, NAD) (EC 1.2.1.3), no gene assigned.
- S-Adenosyl-L-methionine + Peptidyl-L-lysine -> Histone N6-methyl-L-lysine + S-Adenosyl-L-homocysteine in the nucleus. Histone-lysine N-methyltransferase, nuclear, no gene assigned.
- Histone N6-methyl-L-lysine + S-Adenosyl-L-methionine -> Protein N6,N6-dimethyl-L-lysine + S-Adenosyl-L-homocysteine in the nucleus. Histone-lysine N-methyltransferase, nuclear, no gene assigned.
- Protein N6,N6-dimethyl-L-lysine + S-Adenosyl-L-methionine -> Protein N6,N6,N6-trimethyl-L-lysine + S-Adenosyl-L-homocysteine in the nucleus. Histone-lysine N-methyltransferase, nuclear (EC 2.1.1.60), no gene assigned.
- 4 Maleylacetoacetate C8H6O6 -> 4 Fumarylacetoacetate C8H6O6 in the cytoplasm. Maleylacetoacetate isomerase (EC 5.2.1.2), no gene assigned.
- 4 Fumarylacetoacetate C8H6O6 + H2O -> Acetoacetate + Fumarate + H+ in the cytoplasm. Fumarylacetoacetase (EC 3.7.1.2), no gene assigned.
- H+ + Malonyl CoA C24H33N7O19P3S -> Acetyl-CoA + CO2 in the peroxisome. Malonyl-CoA Decarboxylase peroxisomal (EC 4.1.1.9), no gene assigned.
- ATP C10H12N5O13P3 + CoA + Mesaconate;(E)-2-Methyl-2-butenedioic acid <-> ADP C10H12N5O10P2 + Mesaconyl-CoA + Phosphate in the mitochondrion. Mesaconate--CoA ligase (ADP-forming), mitochondrial, no gene assigned.
- CoA + GTP C10H12N5O14P3 + Mesaconate;(E)-2-Methyl-2-butenedioic acid <-> GDP C10H12N5O11P2 + Mesaconyl-CoA + Phosphate in the mitochondrion. Mesaconate--CoA ligase (GDP-forming), no gene assigned.
- Melatn c + O2 -> Formyl-N-acetyl-5-methoxykynurenamine in the cytoplasm. Melatonin:oxygen 2,3-dioxygenase (indole-decyclizing) (EC 1.13.11.52), no gene assigned.
- H+ + Melatn c + NADPH + O2 -> 6hoxmelatn c + H2O + NADP+ in the cytoplasm. Melatonin:NADP oxidoreductase, no gene assigned.
- ATP C10H12N5O13P3 + 1D-myo-Inositol 1,3,4,6-tetrakisphosphate -> ADP C10H12N5O10P2 + H+ + 1D myo Inositol 1 3 4 5 6 pentakisphosphate C6H7O21P5 in the nucleus. Inositol-1,3,4,6-tetrakisphosphate 5-kinase, nucleus, no gene assigned.
- ATP C10H12N5O13P3 + 1D myo Inositol 1 4 5 trisphosphate C6H9O15P3 -> ADP C10H12N5O10P2 + H+ + 1D myo Inositol 1 4 5 6 tetrakisphosphate C6H8O18P4 in the nucleus. Inositol 1 4 5 triphosphate 6 kinase  nucleus, no gene assigned.
- ATP C10H12N5O13P3 + 1D myo Inositol 1 4 5 6 tetrakisphosphate C6H8O18P4 -> ADP C10H12N5O10P2 + H+ + 1D myo Inositol 1 3 4 5 6 pentakisphosphate C6H7O21P5 in the nucleus. Inositol 1 4 5 6  tetrakisphosphate 3 kinase  nucleus, no gene assigned.
- ATP C10H12N5O13P3 + 1D myo Inositol 1 4 5 trisphosphate C6H9O15P3 -> ADP C10H12N5O10P2 + H+ + 1D myo Inositol 1 3 4 5 tetrakisphosphate C6H8O18P4 in the nucleus. Inositol 1 4 5 trisphosphate 3 kinase  nucleus, no gene assigned.
- ATP C10H12N5O13P3 + 1D myo Inositol 1 3 4 5 tetrakisphosphate C6H8O18P4 -> ADP C10H12N5O10P2 + H+ + 1D myo Inositol 1 3 4 5 6 pentakisphosphate C6H7O21P5 in the nucleus. Inositol 1 3 4 5 triphosphate 6 kinase  nucleus, no gene assigned.
- ATP C10H12N5O13P3 + 1D-myo-Inositol 3,4,5,6-tetrakisphosphate -> ADP C10H12N5O10P2 + H+ + 1D myo Inositol 1 3 4 5 6 pentakisphosphate C6H7O21P5 in the cytoplasm. Inositol-3,4,5,6-tetrakisphosphate 1-kinase, no gene assigned.
- ATP C10H12N5O13P3 + 1D myo Inositol 1 3 4 5 6 pentakisphosphate C6H7O21P5 -> ADP C10H12N5O10P2 + H+ + Myo-Inositol hexakisphosphate in the cytoplasm. Inositol-1,3,4,5,6-pentakisphosphate 2-kinase, no gene assigned.
- H2O + Maltotriose C18H32O16 -> glc-D + Maltose C12H22O11 in the cytoplasm. Maltodextrin glucosidase (maltotriose) (EC 3.2.1.20), no gene assigned.
- H2O + Maltose C12H22O11 -> 2 glc-D in the cytoplasm. Alpha glucosidase (EC 3.2.1.20), no gene assigned.
- H2O + Maltotriose C18H32O16 -> glc-D + Maltose C12H22O11 in the lysosome. Maltodextrin glucosidase (maltotriose), lysosome (EC 3.2.1.20), no gene assigned.
- H2O + Maltose C12H22O11 -> 2 glc-D in the lysosome. Alpha-glucosidase, lysosomal (EC 3.2.1.20), no gene assigned.
- H2O + (alpha-D-mannosyl)7-beta-D-mannosyl-diacetylchitobiosyl-L-asparagine, isoform B (protein) -> (alpha-D-mannosyl)6-beta-D-mannosyl-diacetylchitobiosyl-L-asparagine (protein) + D-Mannose in the Golgi. Mannosyl-oligosaccharide 1,2-alpha-mannosidase, Golgi apparatus, no gene assigned.
- H2O + (alpha-D-mannosyl)6-beta-D-mannosyl-diacetylchitobiosyl-L-asparagine (protein) -> (alpha-D-mannosyl)5-beta-D-mannosyl-diacetylchitobiosyl-L-asparagine (protein) + D-Mannose in the Golgi. Mannosyl-oligosaccharide 1,2-alpha-mannosidase, Golgi apparatus, no gene assigned.
- H2O + (alpha-D-mannosyl)7-beta-D-mannosyl-diacetylchitobiosyl-L-asparagine, isoform B (protein) -> (alpha-D-mannosyl)6-beta-D-mannosyl-diacetylchitobiosyl-L-asparagine (protein) + D-Mannose in the Golgi. Mannosyl-oligosaccharide 1,2-alpha-mannosidase, Golgi apparatus, no gene assigned.
- H2O + (alpha-D-mannosyl)8-beta-D-mannosyl-diacetylchitobiosyl-L-asparagine (protein) -> (alpha-D-mannosyl)7-beta-D-mannosyl-diacetylchitobiosyl-L-asparagine, isoform A (protein) + D-Mannose in the Golgi. Mannosyl-oligosaccharide 1,2-alpha-mannosidase, Golgi apparatus, no gene assigned.
- H2O + (alpha-D-mannosyl)8-beta-D-mannosyl-diacetylchitobiosyl-L-asparagine (protein) -> (alpha-D-mannosyl)7-beta-D-mannosyl-diacetylchitobiosyl-L-asparagine, isoform C (protein) + D-Mannose in the Golgi. Mannosyl-oligosaccharide 1,2-alpha-mannosidase, Golgi apparatus, no gene assigned.
- H2O + (alpha-D-mannosyl)7-beta-D-mannosyl-diacetylchitobiosyl-L-asparagine, isoform C (protein) -> (alpha-D-mannosyl)6-beta-D-mannosyl-diacetylchitobiosyl-L-asparagine (protein) + D-Mannose in the Golgi. Mannosyl-oligosaccharide 1,2-alpha-mannosidase, Golgi apparatus, no gene assigned.
- H+ + (S)-Methylmalonyl-CoA -> CO2 + Propanoyl-CoA in the cytoplasm. Methylmalonyl-CoA decarboxylase (EC 4.1.1.41, 4.1.1.9), no gene assigned.
- H+ + (S)-Methylmalonyl-CoA -> CO2 + Propanoyl-CoA in the peroxisome. Methylmalonyl-CoA decarboxylase, peroxisomal (EC 4.1.1.41, 4.1.1.9), no gene assigned.
- L-Carnitine + Propanoyl-CoA <-> CoA + Propionyl-carnitine in the peroxisome. Carnitine O-aceyltransferase, peroxisomal, no gene assigned.
- H2O + N4 Acetylaminobutanal C6H11NO2 + NAD+ -> 4 Acetamidobutanoate C6H10NO3 + 2 H+ + NADH in the mitochondrion. N4-Acetylaminobutanal:NAD+ oxidoreductase (m) (EC 1.2.1.3), no gene assigned.
- ATP C10H12N5O13P3 + NAD+ -> ADP C10H12N5O10P2 + H+ + NADP+ in the cytoplasm. NAD kinase (EC 2.7.1.23), no gene assigned.
- H2O + NAD+ -> ADPribose C15H21N5O14P2 + H+ + Nicotinamide in the cytoplasm. NAD nucleosidase (EC 3.2.2.5, 3.2.2.6, 3.5.1.-), no gene assigned.
- ADPribose C15H21N5O14P2 + H2O -> AMP C10H12N5O7P + 2 H+ + Alpha-D-Ribose 5-phosphate in the cytoplasm. ADPribose diphosphatase (EC 3.6.1.13), no gene assigned.
- H2O + NAD+ -> ADPribose C15H21N5O14P2 + H+ + Nicotinamide in the extracellular. NAD nucleosidase,extracellular (EC 3.2.2.5, 3.2.2.6, 3.5.1.-), no gene assigned.
- H2O + NADP+ -> ADPribose 2'-phosphate + H+ + Nicotinamide in the cytoplasm. NADP nucleosidase (EC 3.2.2.6), no gene assigned.
- H2O + NADP+ -> ADPribose 2'-phosphate + H+ + Nicotinamide in the extracellular. NADP nucleosidase,extracellular (EC 3.2.2.6), no gene assigned.
- Alpha GalNAc globoside (homo sapiens) + H+ + UDP C9H11N2O12P2 -> Globoside (homo sapiens) + UDP-N-acetyl-D-galactosamine in the lysosome. N-acetylgalactosaminidase, alpha-, no gene assigned.
- H2O + IDP C10H11N4O11P2 -> H+ + IMP C10H11N4O8P + Phosphate in the extracellular. Nucleoside-diphosphatase (IDP), extracellular (EC 3.6.1.5, 3.6.1.6, 3.6.1.64), no gene assigned.
- GDP C10H12N5O11P2 + H2O -> GMP C10H12N5O8P + H+ + Phosphate in the extracellular. Nucleoside-diphosphatase (GDP), extracellular (EC 3.6.1.42, 3.6.1.5, 3.6.1.6), no gene assigned.
- GMP C10H12N5O8P + H2O -> Guanosine + Phosphate in the extracellular. 5'-nucleotidase (GMP), extracellular (EC 3.1.3.5), no gene assigned.
- DUDP C9H11N2O11P2 + H2O -> DUMP C9H11N2O8P + H+ + Phosphate in the cytoplasm. Nucleoside-diphosphatase (dUDP) (EC 3.6.1.23), no gene assigned.
- H2O + UTP C9H11N2O15P3 -> H+ + Phosphate + UDP C9H11N2O12P2 in the extracellular. Nucleoside-diphosphatase (UTP), extracellular (EC 3.1.3.2, 3.6.1.15, 3.6.1.39), no gene assigned.
- H2O + UDP C9H11N2O12P2 -> H+ + Phosphate + UMP C9H11N2O9P in the extracellular. Nucleoside-diphosphatase (UDP), extracellular (EC 3.1.3.2, 3.6.1.5, 3.6.1.6), no gene assigned.
- H2O + UMP C9H11N2O9P -> Phosphate + Uridine in the extracellular. 5'-nucleotidase (UMP), extracellular (EC 3.1.3.5), no gene assigned.
- ATP C10H12N5O13P3 + GDP C10H12N5O11P2 <-> ADP C10H12N5O10P2 + GTP C10H12N5O14P3 in the cytoplasm. Nucleoside-diphosphate kinase (ATP:GDP) (EC 2.7.4.6), no gene assigned.
- ATP C10H12N5O13P3 + DIDP; 2'-deoxyinosine-5'-diphosphate(3-) <-> ADP C10H12N5O10P2 + DITP(4-) in the cytoplasm. Nucleoside-diphosphate kinase (ATP dIDP) (EC 2.7.4.6), no gene assigned.
- DITP(4-) + H2O -> DIMP C10H12N4O7P + H+ + Diphosphate in the cytoplasm. Nucleoside triphosphate pyrophosphorylase (ditp) (EC 3.6.1.-, 3.6.1.66), no gene assigned.
- DIMP C10H12N4O7P + H2O -> Deoxyinosine + Phosphate in the cytoplasm. 5'-nucleotidase (dIMP), no gene assigned.